L-pipecolate oxidase
EC 1.5.3.7
Class: Oxidoreductases > Acting on the CH-NH group of donors > With oxygen as acceptor
Systematic name: L-pipecolate:oxygen 1,6-oxidoreductase
Also called: pipecolate oxidase; L-pipecolic acid oxidase

Reaction:
  L-pipecolate + O2 = (S)-2,3,4,5-tetrahydropyridine-2-carboxylate + H2O2

Reactions in KEGG:
  L-Pipecolate + Oxygen <=> (S)-2,3,4,5-Tetrahydropyridine-2-carboxylate + Hydrogen peroxide (R02204)

Substrates:
  L-pipecolate; O2

Products:
  (S)-2,3,4,5-tetrahydropyridine-2-carboxylate; H2O2

Pathways:
  Lysine degradation (map00310)
  Metabolic pathways (map01100)
  Microbial metabolism in diverse environments (map01120)

Comment:
  The product reacts with water to form (S)-2-amino-6-oxohexanoate.

Orthologs:
  sarcosine oxidase / L-pipecolate oxidase (PIPOX, K00306): human PIPOX; Arabidopsis AT2G24580

History:
  EC 1.5.3.7 created 1986, modified 2011

References:
  Baginsky ML and Rodwell VW. Metabolism of pipecolic acid in a Pseudomonas species. V. Pipecolate oxidase and dehydrogenase. J Bacteriol 94:1034-9 (1967) PMID:6051341
  Kinzel JJ and Bhattacharjee JK. Lysine biosynthesis in Rhodotorula glutinis: properties of pipecolic acid oxidase. J Bacteriol 151:1073-7 (1982) PMID:6809728
